Hexoses (cpd27249) in ModelSEED biochemistry

formula C6H12O6, charge 0, mass 180.0; SMILES O=C(C(O)CO)C(O)C(O)CO; InChIKey DWJZKGYQNOQQEZ-UHFFFAOYSA-N

Synonyms: a hexose

MetaCyc Hexoses, SORBOSE

Formed in:
- Hexoses [outside] <=> Hexoses [inside] (rxn29875)
Consumed in:
- Phosphoramidate + Hexoses => NH3 + Alpha-Hexose-1-Phosphates (rxn17675, EC 2.7.1.62)